# Praziquantel
KEGG compound C07367

[Properties]
  Formula: C19H24N2O2
  Exact mass: 312.1838
  Mol weight: 312.41

[Comment]
  Same as: D00471

[Cross-references]
  CAS: 55268-74-1
  PubChem: 9571
  NIKKAJI: J2.787A
